Defective MOGS causes CDG-2b

Organism: Homo sapiens
Source: Reactome R-HSA-4793954

After the lipid-linked oligosaccharide (LLO) precursor is attached to the protein, the outer alpha-1,2-linked glucose is removed by by mannosyl-oligosaccharide glucosidase (MOGS). This is a mandatory step for protein folding control and glycan extension. Defects in MOGS are associated with congenital disorder of glycosylation type IIb (CDGIIb), a multisystem disorder caused by a defect in glycoprotein biosynthesis and characterised by under-glycosylated serum glycoproteins (De Praeter et al. 2000, Voelker et al. 2002). Type II CDGs refer to defects in the trimming and processing of protein-bound glycans.
Evidence (PubMed): 10788335, 12145188

Part of: Diseases associated with N-glycosylation of proteins

Steps:

(1) Defective MOGS does not cleave glucose from an N-glycosylated protein
Failed reaction: it does not take place, and no products form. Normal inputs: unfolded protein:(Glc)3 (GlcNAc)2 (Man)9 (Asn)1
Compartment: endoplasmic reticulum lumen
Defective catalyst: MOGS mutants [endoplasmic reticulum membrane], lacking its normal Glc3Man9GlcNAc2 oligosaccharide glucosidase activity (EC 3.2.1.106)
After the lipid-linked oligosaccharide (LLO) precursor is attached to the protein, the outer alpha-1,2-linked glucose is removed by by mannosyl-oligosaccharide glucosidase (MOGS). This is a mandatory step for protein folding control and glycan extension. Defects in MOGS are associated with congenital disorder of glycosylation type IIb (MOGS-CDG, CDGIIb; MIM:606056), a multisystem disorder caused by a defect in glycoprotein biosynthesis and characterised by under-glycosylated serum glycoproteins. Mutations causing MOGS-CDG are R486T and F652L. Kinetic studies using cultured fibroblasts showed that the by mannosyl-oligosaccharide glucosidase activity in the patient's cells was < 1% of control activity (De Praeter et al. 2000, Voelker et al. 2002).
Where:
  unfolded protein:(Glc)3 (GlcNAc)2 (Man)9 (Asn)1 = complex of unfolded protein, (Glc)3 (GlcNAc)2 (Man)9 (Asn)1
  (Glc)3 (GlcNAc)2 (Man)9 (Asn)1 = N-{alpha-Glc-(1->2)-alpha-Glc-(1->3)-alpha-Glc-(1->3)-alpha-Man-(1->2)-alpha-Man-(1->2)-alpha-Man-(1->3)-[alpha-Man-(1->2)-alpha-Man-(1->3)-[alpha-Man-(1->2)-alpha-Man-(1->6)]-alpha-Man-(1->6)]-beta-Man-(1->4)-beta-GlcNAc-(1->4)-beta-GlcNAc} group
  MOGS mutants = any of MOGS F652L, MOGS R486T
Evidence (PubMed): 10788335, 12145188

Participating genes (1): MOGS